Compound: Spirilloxanthin
KEGG compound C15881
Also called: Rhodoviolascin

Properties:
- Formula: C42H60O2
- Exact mass: 596.4593
- Mol weight: 596.92

Reactions:
- Hydroxyspirilloxanthin + S-Adenosyl-L-methionine <=> Spirilloxanthin + S-Adenosyl-L-homocysteine (R07524, EC 2.1.1.210)
- Spirilloxanthin + 2 Oxygen + 4 Reduced ferredoxin + 4 H+ <=> 2-Ketospirilloxanthin + 3 H2O + 4 Oxidized ferredoxin (R07525, EC 1.14.15.9)

Pathways:
- Carotenoid biosynthesis (map00906)
- Metabolic pathways (map01100)
- Biosynthesis of secondary metabolites (map01110)

Modules:
- Spirilloxanthin biosynthesis, bacteria, lycopene => spirilloxanthin (M01039)

Classification:
- Lipids > PR  Prenol lipids > PR01 Isoprenoids > PR0107 C40 isoprenoids (tetraterpenes)
- Secondary metabolites in pathway maps [br08011.html] > Biosynthetic pathways and modules of secondary metabolites

Cross-references:
- CAS: 34255-08-8
- PubChem: 47205201
- ChEBI: 35328
- LIPIDMAPS: LMPR01070121
- KNApSAcK: C00022893
- J-GLOBAL: J82.098I
